a [protein]-L-histidine-FADH2 (cpd45350) in ModelSEED biochemistry

formula C33H39N12O16P2R2, charge -1; SMILES *[NH2+][C@@H](Cc1cncn1Cc1cc2c(cc1C)N(C[C@H](O)[C@H](O)[C@H](O)COP(=O)([O-])OP(=O)([O-])OC[C@H]1O[C@@H](n3cnc4c(N)ncnc43)[C@H](O)[C@@H]1O)c1[nH]c(=O)[nH]c(=O)c1N2)C(*)=O

MetaCyc Protein-His-FADH2

Formed in:
- FAD + Protein-Histidines <=> H+ + a [protein]-L-histidine-FADH2 (rxn59489)
Consumed in:
- O2 + H+ + a [protein]-L-histidine-FADH2 <=> H2O + a [protein]-L-histidine-flavin-N5-oxide (rxn60252)